Central versus peripheral muscarinic cholinergic regulation of the systemic inflammatory response (proposed mechanism)
Central muscarinic cholinergic regulation of the systemic inflammatory response during endotoxemia. Valentin A. Pavlov, et al. Proc Natl Acad Sci U S A. 2006 Mar 28;103(13):5219-5223. PMC1405626, F5

Central versus peripheral muscarinic cholinergic regulation of the systemic inflammatory response (proposed mechanism). In rodents, the endotoxin-induced systemic TNF release is inhibited by cholinergic signaling derived from efferent vagus-nerve fibers (, ). This cholinergic antiinflammatory pathway (CAP) is mediated through α7 nicotinic acetylcholine receptors (α7nAchR) on macrophages (). Central muscarinic cholinergic activation by stimulation of M1 acetylcholine muscarinic receptors (MAchR, postsynaptic) or inhibition of M2 muscarinic acetylcholine receptors) M2AchR, presynaptic) inhibits systemic TNF release in endotoxemic rats and activates efferent vagus-nerve activity. Activation of the cholinergic antiinflammatory pathway by electrical vagus nerve stimulation reduces systemic TNF levels during endotoxemia through peripheral muscarinic receptor (MAchR)-independent and α7nAchR-dependent mechanisms (see text for details).

Automatic matches of the figure's words to Homo sapiens gene names (unchecked): IRF6, AMN, TNF, FGFR3
